A compound

Properties
- Formula: C6H10O5
- Exact mass: 162.0528
- Mol weight: 162.1406

This compound is D-Fucono-1,4-lactone.
KEGG compound C06158

Cross-references
- PubChem: 8414
- NIKKAJI: J2.366.636G
